Ahcyl1 (S-adenosylhomocysteine hydrolase-like 1)
Mus musculus, PhosphoSitePlus regulatory sites

Protein type: Amino Acid Metabolism - cysteine and methionine; EC 3.3.1.1; Hydrolase; Other Amino Acids Metabolism - selenoamino acid
UniProt: Q80SW1

Modified sites with a known effect (10):
- S66 phosphorylation: GRRSLSRsISQSSTD | function: molecular association, regulation | protein binding: PIP5K1A (induced) | PMID 26509711
- S68 phosphorylation: RSLSRSIsQSSTDSY | function: molecular association, regulation; phosphorylation | protein binding: PIP4K2A (induced); PPP1CA (induced); PIP5K1A (induced); IP3R1 (induced) | PMID 16793548; 17635105; 26509711
- S70 phosphorylation: LSRSISQsSTDSYSS | function: molecular association, regulation | protein binding: PIP5K1A (induced); IP3R1 (induced) | PMID 16793548; 26509711
- S71 phosphorylation: SRSISQSsTDSYSSA | function: molecular association, regulation | protein binding: PIP4K2A (induced); PIP5K1A (induced); IP3R1 (induced) | PMID 16793548; 26509711
- T72 phosphorylation: RSISQSStDSYSSAA | function: molecular association, regulation | protein binding: IP3R1 (induced) | note: binding to IP3R1 supresses its binding to IP3 and inhibits IP3-induced calcium release | PMID 16793548
- S74 phosphorylation: ISQSSTDsYSSAASY | function: molecular association, regulation | protein binding: PIP5K1A (induced); IP3R1 (induced) | PMID 16793548; 26509711
- S77 phosphorylation: SSTDSYSsAASYTDS | function: molecular association, regulation | protein binding: PIP4K2A (induced); IP3R1 (induced) | PMID 16793548; 26509711
- S80 phosphorylation: DSYSSAAsYTDSSDD | function: molecular association, regulation | protein binding: PIP5K1A (induced) | PMID 26509711
- T82 phosphorylation: YSSAASYtDSSDDEV | function: molecular association, regulation | protein binding: PIP5K1A (induced) | PMID 26509711
- S84 phosphorylation: SAASYTDsSDDEVSP | function: molecular association, regulation | protein binding: PIP5K1A (induced) | PMID 26509711
